Reaction catalysed:
- Inactivates bleomycin B2 (a cytotoxic glycometallopeptide) by hydrolysis of a carboxyamide bond of beta-aminoalanine, but also shows general aminopeptidase activity. The specificity varies somewhat with source, but amino acid arylamides of Met, Leu and Ala are preferred

Swiss-Prot proteins (18 in 18 organisms):
- Gallus gallus (Chicken): BLMH (P87362)
- Homo sapiens (Human): BLMH (Q13867)
- Lactobacillus delbrueckii subsp. lactis: pepC (Q48543)
- Lactobacillus helveticus (Lactobacillus suntoryeus): pepC (Q10744)
- Lactococcus lactis subsp. cremoris (Streptococcus cremoris): pepC (Q04723)
- Lactococcus lactis subsp. lactis (strain IL1403) (Streptococcus lactis): pepC (Q9CEG3)
- Listeria innocua serovar 6a (strain ATCC BAA-680 / CLIP 11262): pepC (Q928V0)
- Listeria monocytogenes serovar 1/2a (strain ATCC BAA-679 / EGD-e): pepC (O69192)
- Mus musculus (Mouse): Blmh (Q8R016)
- Oryctolagus cuniculus (Rabbit): BLMH (P13019)
- Rattus norvegicus (Rat): Blmh (P70645)
- Saccharomyces cerevisiae (strain ATCC 204508 / S288c) (Baker's yeast): LAP3 (Q01532)
- Saccharomyces cerevisiae (strain AWRI1631) (Baker's yeast): LAP3 (B5VQH0)
- Saccharomyces cerevisiae (strain JAY291) (Baker's yeast): LAP3 (C7GPC1)
- Saccharomyces cerevisiae (strain Lalvin EC1118 / Prise de mousse) (Baker's yeast): LAP3 (C8ZFZ7)
- Saccharomyces cerevisiae (strain RM11-1a) (Baker's yeast): LAP3 (B3LP78)
- Saccharomyces cerevisiae (strain YJM789) (Baker's yeast): LAP3 (A6ZRK4)
- Streptococcus thermophilus: pepC (Q56115)

This is EC 3.4.22.40, bleomycin hydrolase.
Other names: aminopeptidase C (Lactococcus lactis)
Class: Hydrolases (EC 3.-.-.-) > Acting on peptide bonds (peptidases) (EC 3.4.-.-) > Cysteine endopeptidases (EC 3.4.22.-)
Comments:
- The active sites are on the walls of a central channel through the molecule, and access of substrate molecules to them is obstructed by this and by the C-terminus of each polypeptide chain.
- Bleomycin can scarcely be the natural substrate, and there are reports of limited endopeptidase activity.
- Known from bacteria as well as eukaryotic organisms.
- Hydrolase H from chicken muscle has many similarities to bleomycin hydrolase, but hydrolyzes Ph-CO-Arg-2-naphthylamine as well as aminopeptidase substrates.
- Belongs to peptidase family C1.
